Automatic matches of the figure's words to Homo sapiens gene names (unchecked): FGF6, FGF3, FGF19, FGF4, FGF23, FRS2, GRB2, GAB1, MTOR

Caption: Selected genomic alterations are indicated by an asterisk (*): fibroblast growth factor receptor (FGFR) pathway (FGF19, FGF4, FGF23, FGF3, and FGF6 amplifications). Selected variants of unknown significance are indicated by a filled square (▪): KRAS amplification, PIK3CA and PIK3CB amplifications, and PIK3R2 and protein kinase B (AKT) mutations. DAG, dystroglycan; ERK, extracellular signal–regulated kinase; FRS2, fibroblast growth factor receptor substrate 2; GAB1, GRB2 associated binding protein 1; GRB2, growth factor receptor bound protein 2; MEK, mitogen-activated protein kinase; mTOR, mechanistic target of rapamycin; PI3K, phosphatidylinositide 3-kinase; PIP2, phosphatidylinositol 4,5-bisphosphate; PIP3, phosphatidylinositol (3,4,5)-trisphosphate (PtdIns(3,4,5)P3); PKC, protein kinase C; PLCγ, phospholipase C γ; RAF, RAF proto-oncogene serine/threonine-protein kinase; RAS, rat sarcoma viral oncogene homolog; SOS, son of sevenless homolog, Ras/Rac guanine nucleotide exchange factor; STAT, signal transducer and activator of transcription.
Paper: Complete Response to a Fibroblast Growth Factor Receptor Inhibitor in a Patient With Head and Neck Squamous Cell Carcinoma Harboring FGF Amplifications. Ecaterina Ileana Dumbrava, et al. JCO Precis Oncol. 2018;2:PO.18.00100. PMC6528487, Fig 1
Pathway figure: Selected genomic alterations are indicated by an asterisk (*): fibroblast growth factor receptor (FGFR) pathway (FGF19, FGF4, FGF23, FGF3, and FGF6 amplifications)
